bacteriochlorophyllide b (cpd33914) in ModelSEED biochemistry

formula C35H32MgN4O6, charge -2, mass 628.966; SMILES C/C=c1/c2[n]3->[Mg]45<-[N]6=C(C=c7c(C)c(C(C)=O)c([n]74)=Cc3[c-]1C)[C@@H](C)[C@H](CCC(=O)[O-])C6=C1c3c(c(C)c([n]35)C=2)C(=O)C1C(=O)OC

MetaCyc CPD-18885

Formed in:
- NAD + 3-deacetyl-3-(1-hydroxyethyl)-bacteriochlorophyllide g <=> NADH + H+ + bacteriochlorophyllide b (rxn45588)
Consumed in:
- H+ + Geranylgeranyl diphosphate + bacteriochlorophyllide b <=> PPi + geranylgeranyl bacteriochlorophyllide b (rxn40990)